Pathway: 4-hydroxyphenylacetate degradation
Organism: Klebsiella pneumoniae subsp. pneumoniae (strain ATCC 700721 / MGH 78578)

Class: Aromatic compound metabolism

Sub-pathway: pyruvate and succinate semialdehyde from 4-hydroxyphenylacetate
Step 7 of 7: 4-hydroxy-2-oxo-heptane-1,7-dioate aldolase, gene hpcH (KPN78578_47050), UniProt A6THU5, EC 4.1.2.52
  4-hydroxy-2-oxoheptanedioate = succinate semialdehyde + pyruvate [RHEA:25788]
  Cofactors: a divalent metal cation
  Function: Catalyzes the reversible retro-aldol cleavage of 4-hydroxy-2-ketoheptane-1,7-dioate (HKHD) to pyruvate and succinic semialdehyde.
  Evidence for the pathway: by sequence model
